Reaction: 1-(11Z-octadecenoyl)-sn-glycero-3-phosphate + a soluble [acyl-carrier protein] = sn-glycerol 3-phosphate + a cis-vaccenoyl-[acp]
Mass and charge balanced.

The same reaction in each source database:
- MetaCyc: a cis-vaccenoyl-[acp] + sn-glycerol 3-phosphate => 1-cis-vaccenoyl-sn-glycerol-3-phosphate + a soluble [acyl-carrier protein]

Names: glycerol-3-phosphate 1-O-acyltransferase
EC numbers: 2.3.1.15 (glycerol-3-phosphate 1-O-acyltransferase)
Source identifiers: MetaCyc RXN-17016
MetaNetX MNXR120582
